# Inhibition of Apoptosis (part 1 of 2)
Organism: Homo sapiens
SIGNOR pathway: SIGNOR-IOAView

Apoptosis needs to be tightly regulated. Survival signals such as growth factors activates pathways that inhibit pro-apoptotic proteins and activates anti-apoptotic factors.

Causal relations, from stimulus to outcome:
1. IKBKG (NF-kappa-B essential modulator) is a component of IKK-complex (complex); acting in IKK-complex; target in IKK-complex.
  Evidence (PMID 12192055; Homo sapiens): The n-terminal domain of ikkgamma is required both for the binding of ikkalfa and ikkbeta and their assembly into a high-molecular-weight complex essential for activation
  Evidence (PMID 19666475; Mus musculus): Proinflammatory NF-kappaB activation requires the IkappaB (inhibitor of NF-kappaB) kinase (IKK) complex that contains two catalytic subunits named IKKalpha and IKKbeta and a regulatory subunit named NF-kappaB essential modulator (NEMO).
2. Survival Factors (stimulus) up-regulates the activity of GRB2 (indirect).
  Evidence (PMID 19282669): Activation of receptor tyrosine kinases (RTKs) or G protein-coupled receptors (GPCRs) by growth factors or mitogens leads to the recruitment of an adaptor protein Grb2 (growth factor receptor bound protein) and the guanine nucleotide exchange factor (SOS). The SOS activates Ras to recruit and activate Raf at the plasma membrane by phosphorylation at multiple sites. MEK1/2 is which then phosphorylated at two serine residues that subsequently phosphorylates ERK1/2 on both threonine and tyrosine. Activated ERK1/2 phosphorylates RSK and both RSK and ERK translocate to the nucleus where they activates multiple transcription factors ultimately resulting in effector protein synthesis and causing changes in cell proliferation and survival. ERK phosphorylation of MEK and possibly Raf can inactivate the pathway at those steps creating a negative feedback loop.
3. Survival Factors (stimulus) down-regulates BAD (indirect).
  Evidence (PMID 9346240; Homo sapiens, neuron): Akt Phosphorylation of BAD Couples Survival Signals to the Cell-Intrinsic Death MachineryAkt phosphorylates BAD in vitro and in vivo, and blocks the BAD-induced death of primary neurons in a site-specific manner.
4. GRB2 (Growth factor receptor-bound protein 2) up-regulates the activity of SOS1 by relocalization.
  Evidence (PMID 10570290; Homo sapiens, U-937 cell; GRB2 associated guanine nucleotide exchange factor Sos activates Ras through the exchange of GDP for GTP): Grb2 binds and activates sos, which then activates ras, and this activates p110 independently of p85.
  Evidence (PMID 8479541; Homo sapiens; GRB2 associated guanine nucleotide exchange factor Sos activates Ras through the exchange of GDP for GTP): Furthermore, our results indicate that the interaction domains of sos1 and grb2 have evolved so as to bind ligands not with maximal strength but with specificities and affinities that maintain cooperativity. Grb2 binds and activates sos, which then activates ras, and this activates p110 independently of p85.
  Evidence (PMID 23452850; Mus musculus, embryonic cell line; GRB2 associated guanine nucleotide exchange factor Sos activates Ras through the exchange of GDP for GTP): Interaction domains of sos1/grb2 are finely tuned for cooperative control of embryonic stem cell fate.
5. BAD (Bcl2-associated agonist of cell death) down-regulates Survival (phenotype) (indirect).
  Evidence (PMID 15526160; Homo sapiens, mast cell): C-Kit promotes survival via PI3-kinase-dependent activation of Akt and phosphorylation of Bad, a pro-apoptotic molecule, at S136 in vivo.
6. BAD down-regulates the activity of BCL2 by relocalization.
  Evidence (PMID 15694340; Homo sapiens, HEK-293 cell): Apoptosis is initiated when Bcl-2 and its prosurvival relatives are engaged by proapoptotic BH3-only proteins via interaction of its BH3 domain with a groove on the Bcl-2-like proteins. These interactions have been considered promiscuous, but our analysis of the affinity of eight BH3 peptides for five Bcl-2-like proteins has revealed that the interactions vary over 10,000-fold in affinity, and accordingly, only certain protein pairs associate inside cells. Bim and Puma potently engaged all the prosurvival proteins comparably. Bad, however, bound tightly to Bcl-2, Bcl-xL, and Bcl-w but only weakly to A1 and not to Mcl-1.
7. BAD up-regulates Apoptosis (phenotype) (indirect).
  Evidence (PMID 23725574; Homo sapiens, NCI-H292 cell, NCI-H1299 cell, A-549 cell, NCI-H460 cell, SK-MES-1 cell): Our data suggested that increased expression of BAD enhance apoptosis and has negative influence on cell proliferation and tumor growth in NSCLC. Bad is a new potential target for tumor interventions.
8. BCL2 (Apoptosis regulator Bcl-2) down-regulates Apoptosis (phenotype) (indirect).
  Evidence (PMID 1286168; Homo sapiens): Bcl-2 functions to inhibit apoptosis in a variety of in vitro and in vivo experiments, suggesting interference with a central mechanism of apoptosis
9. SOS1 (Son of sevenless homolog 1) up-regulates the activity of NRAS as a guanine nucleotide exchange factor.
  Evidence (PMID 11560935; Homo sapiens, neuron): Sos and Ras-GRF are two families of guanine nucleotide exchange factors that activate Ras proteins in cells. Sos proteins are ubiquitously expressed and are activated in response to cell-surface tyrosine kinase stimulation Sos1 and Ras-GRF1 activate the Ras proteins Ha-Ras, N-Ras, and Ki-Ras
  Evidence (PMID 21779497; Homo sapiens): Grb2 binds and activates sos, which then activates ras, and this activates p110 independently of p85.
10. NRAS (GTPase NRas) up-regulates the activity of BRAF by binding.
  Evidence (PMID 21779497; Homo sapiens): The raf family of proteins (raf-1, a-raf, and b-raf) is serine/threonine kinases that bind to the effector region of ras-gtp, thus inducing translocation of the protein to the plasma membrane. Once there, raf proteins are activated and phosphorylated by different protein kinases.
11. BRAF (Serine/threonine-protein kinase B-raf) down-regulates the activity of BRAF by phosphorylation at Ser467 (GQRIGSGsFGTVYKG), Ser465 (TVGQRIGsGSFGTVY), Ser614 (SHQFEQLsGSILWMA).
  Evidence (PMID 31929109; Homo sapiens): We previously identified that BRAFWT can autophosphorylate its P-loop (Ser-465/Ser-467) to inactivate itself in the absence of native substrate MEK
  Evidence (PMID 27345148; Homo sapiens, HEK-293T cell): The phosphorylation of S614 is mitogen inducible and the result of autophosphorylation. These data suggest that phosphorylation at this site is inhibitory, and part of the physiological shut-down mechanism of BRAF signalling.
12. BRAF up-regulates the activity of MEK1/2 (protein family) by phosphorylation.
  Evidence (PMID 21900390; Homo sapiens): BRAFV600E has been shown to initiate thyroid follicular cell transformation. The BRAFV600E mutation disrupts the hydrophobic interaction, enabling the BRAF kinase to fold into a catalytically active formation, resulting in an almost 500-fold increase in kinase activity. Mutant BRAF can dimerize and activate MEK without Ras activation.
  Evidence (PMID 8413257; in vitro): Raf-1 phosphorylation of MEK activated it, as judged by its ability to stimulate the phosphorylation of myelin basic protein by glutathione S-transferase-ERK1.
  Evidence (PMID 8131746; Mus musculus): Activation of mek family kinases requires phosphorylation of two conserved ser/thr residueserine residues 218 and 222 of human mek1 are the primary sites for phosphorylation by c-raf.
13. BRAF up-regulates MEK1/2 (protein family) by phosphorylation.
  Evidence (PMID 8668348; Homo sapiens): We show that, consequently, b-raf interacts with mek-1 and mek-2 with a better affinity than does c-raf-1, thus strengthening the notion that b-raf is a stronger mek activator than c-raf-l.
14. BRAF up-regulates the activity of ERK1/2 (protein family) (indirect).
  Evidence (PMID 21900390; Homo sapiens): RAF, a cytoplasmic serine-threonine protein kinase, is a member of the RAS-RAF-MEK-ERK cell-signaling pathway [also known as the MAP kinase (MAPK) pathway], and it plays an essential role in mediating cellular differentiation, proliferation, senescence, and survival in response to extracellular cues. Raf phosphorylates and activates MAP-ERK kinase (MEK), which phosphorylates and activates extracellular signal-regulated kinase (ERK).
15. ERK1/2 (protein family: MAPK3, MAPK1) down-regulates the activity of BAD by phosphorylation.
  Evidence (PMID 8929531; in vitro): The rapid phosphorylation of bad following il-3 connects a proximal survival signal with the bcl-2 family, modulating this checkpoint for apoptosis.phosphorylatedBAD is bound to 14-3-3 within the cytosol, while only nonphosphorylated BAD is heterodimerized with membrane-bound BCL-XL.
16. ERK1/2 (protein family) up-regulates Survival (phenotype) (indirect).
  Evidence (PMID 15526160; Homo sapiens, mast cell): Numerous studies have implicated the critical importance of the Ras/Erk pathway in cell division and survival
  Evidence (PMID 11602185; Homo sapiens, monocyte, skeletal muscle): The GM-CSF promoted cell survival and proliferation correlated with MEK-1 dependent ERK1/2, Elk-1 and CREB phosphorylation and Egr-1, c-Fos expression as well as with increased STAT-5, AP-1, c-Myb and NF-kappaB DNA-binding.
17. ERK1/2 (protein family) down-regulates the activity of SOS1 by phosphorylation at Ser1197 (KAYSPRYsISDRTSI), Ser1132 (TLPHGPRsASVSSIS), Ser1167 (ESAPAESsPSKIMSK).
  Evidence (PMID 20724475; Homo sapiens, lung, breast): ERK activation was sufficient for the SOS1 phosphorylation and resulting inhibition of EGF-induced Ras activation. This result also showed that SOS1 could be phosphorylated by ERK in the absence of association with EGFR at the plasma membrane, which is a phosphotyrosine-dependent process.
  Evidence (PMID 8816480; Chlorocebus aethiops, COS cell): In this report, we describe the identification of five map kinase sites (s-1137, s-1167, s-1178, s-1193, and s-1197) on hsos1Replacing the MAP kinase phosphorylation sites with alanine residues results in an increase in the binding affinity of Grb2 to hSos1
18. ERK1/2 (protein family) stabilizes BCL2 by phosphorylation at Ser70 (RDPVARTsPLQTPAA), Ser87 (AAAGPALsPVPPVVH), Thr56 (FSSQPGHtPHPAASR), Thr74 (ARTSPLQtPAAPGAA).
  Evidence (PMID 10677502; Chlorocebus aethiops, COS cell): Erk1 and erk2 directly phosphorylate bcl2 exclusively at ser-70.
  Evidence (PMID 10669763; Homo sapiens, HeLa cell): The results of this study reveal the following novel findings: destruction of the three putative MAP kinase sites at positions 56, 74, and 87 results in ubiquitination and subsequent degradation of the protein. Progressive inactivation of these MAP kinase sites revealed that Bcl-2 stability is mainly regulated by phosphorylation at Thr74 and Ser87, with Ser87 phosphorylation playing a predominant role. TNF-α or the MAP kinase-specific inhibitor PD98059 diminishes Ser87 phosphorylation of Bcl-2 in vivo, while activated ERK2 induces phosphorylation of Bcl-2 in vivo and in vitro.
  Evidence (PMID 10669763; Homo sapiens): The results of this study reveal the following novel findings: destruction of the three putative MAP kinase sites at positions 56, 74, and 87 results in ubiquitination and subsequent degradation of the protein. Progressive inactivation of these MAP kinase sites revealed that Bcl-2 stability is mainly regulated by phosphorylation at Thr74 and Ser87.
19. ERK1/2 (protein family) down-regulates SOS1 by phosphorylation at Ser1193 (QPTSKAYsPRYSISD), Ser1178 (IMSKHLDsPPAIPPR).
  Evidence (PMID 20724475; Homo sapiens): ERK activation was sufficient for the SOS1 phosphorylation and resulting inhibition of EGF-induced Ras activation. This result also showed that SOS1 could be phosphorylated by ERK in the absence of association with EGFR at the plasma membrane, which is a phosphotyrosine-dependent process.
20. ERK1/2 (protein family) down-regulates BRAF by phosphorylation at Thr401 (STTGLSAtPPASLPG).
  Evidence (PMID 21135229; Homo sapiens): We show that b-raf is a calcineurin substrate;among calcineurin target residues on b-raf is t401, a site of negative feedback phosphorylation by erk1/2. Blocking calcineurin activity in _ cells prevents dephosphorylation of b-raf t401 and decreases b-raf and erk1/2 activities.
21. ERK1/2 (protein family) down-regulates the activity of BRAF by phosphorylation at Ser151 (VARSNPKsPQKPIVR).
  Evidence (PMID 21478863; Homo sapiens, melanoma cell): We show that overactivation of the MAPK pathway, induced by the oncogenic Ras in melanoma, induces constitutive phosphorylation of BRAF on Ser151 by ERK, which inhibits NRAS-BRAF interaction
22. ERK1/2 (protein family) down-regulates the activity of MEK1/2 (protein family) by phosphorylation.
  Evidence (PMID 10567369; Homo sapiens, HEK-293 cell): An ERK2-binding site at the N terminus of MEK1 was reported to mediate their stable association. We examined the importance of this binding site in the feedback phosphorylation of mek1 on thr(292) and thr(386) by erk2
  Evidence (PMID 14993270; Chlorocebus aethiops, COS cell): We propose that activation of erk during adhesion creates a feedback system in which erk phosphorylates mek1 on t292, and this in turn blocks additional s298 phosphorylation in response to integrin signaling.
23. ERK1/2 (protein family) up-regulates the activity of RPS6KA1 by phosphorylation at Thr573 (AENGLLMtPCYTANF), Ser732 (RRVRKLPsTTL), Ser221 (DHEKKAYsFCGTVEY), Thr359 (DTEFTSRtPKDSPGI), Ser363 (TSRTPKDsPGIPPSA), Ser380 (HQLFRGFsFVATGLM).
  Evidence (PMID 9430688; Chlorocebus aethiops, COS cell): Several lines of evidence indicate that the mapkap-k1 isoforms are also activated by mapks in vivo via the ras-dependent protein kinase cascade that is triggered by growth factors or tumor-promoting phorbol esters, such as phorbol 12-myristate 13-acetate (pma). here we identify six sites in mapkap-k1a that become phosphorylated in transfected cos-1 cells. The inactive form of mapkap-k1a in unstimulated cells is partially phosphorylated at ser222 and ser733. Stimulation with phorbol 12-myristate 13-acetate induces the phosphorylation of thr360, ser364, thr574, and ser381 and increases the phosphorylation of ser222 and ser733.
24. ERK1/2 (protein family) down-regulates the activity of CASP9 by phosphorylation.
  Evidence (PMID 12792650; Homo sapiens; inferred from 70% family members): Inhibition of caspase-9 through phosphorylation at thr 125 by erk mapk
25. ERK1/2 (protein family) destabilizes FOXO3 by phosphorylation.
  Evidence (PMID 19282669; Homo sapiens; inferred from 70% family members): Phosphorylation of foxo3a by erk1/2 at residues ser 294, ser 344 and ser 425 increases foxo3amdm2 interaction and enhances foxo3a degradation via an mdm2-dependent ubiquitin-proteasome pathway
26. ERK1/2 (protein family) destabilizes BCL2L11 by phosphorylation.
  Evidence (PMID 15486195; Homo sapiens; inferred from 70% family members): In vitro, bimel was phosphorylated by extracellular signal-regulated kinase on ser(69), which resides in the bimel-specific insert region. Using phosphospecific antibody against this site, we show that this residue is actually phosphorylated in cells. We also show that phosphorylation of ser(69) promotes ubiquitination of bimel. We conclude that mek inhibitors sensitize mda-mb231 and hbc4 cells to anoikis by blocking phosphorylation and hence degradation of bimel
27. MEK1/2 (protein family: MAP2K2, MAP2K1) up-regulates the activity of ERK1/2 (protein family) by phosphorylation.
  Evidence (PMID 11730323; Mus musculus): Raf proteins have been shown to phosphorylate and activate MAPKKs (MAP kinase kinases) called MEKs (MAPK or ERK kinases) which in turn phosphorylate and activate MAPKs (MAP kinases) called ERKs
28. MEK1/2 (protein family) down-regulates MEK1/2 (protein family) (indirect).
  Evidence (PMID 18481201; Homo sapiens): Pd98059, a specific inhibitor of mek in addition, immunoblot and immunostaining analysis revealed that phosphorylation of erk was increased by treatment with sb203580;whereas pd98059 increased the phosphorylation of p38, which implies a seesaw-like balance between erk and p38 phosphorylation.
29. MEK1/2 (protein family) up-regulates ERK1/2 (protein family) by phosphorylation.
  Evidence (PMID 11971971; Homo sapiens): Mapk1 is phosphorylated by map2k1/mek1 and map2k2/mek2 on thr-185 and tyr-187 in response to external stimuli like insulin or ngf. Both phosphorylations are required for activity.
30. MEK1/2 (protein family) down-regulates the activity of CASP9 by phosphorylation.
  Evidence (PMID 12792650; inferred from 70% family members): Inhibition of caspase-9 through phosphorylation at Thr 125 by ERK MAPK The opposing protein kinase activity is overcome by treatment with the broad-specificity kinase inhibitor staurosporine or with inhibitors of MEK1/2
31. BCL2L11 (Bcl-2-like protein 11) up-regulates Apoptosis (phenotype) (indirect).
  Evidence (PMID 17960585; Homo sapiens, HEP-3B cell): Transforming growth factor-beta (TGF-beta) signaling is known to depend on the formation of Smad2/3-Smad4 transcription regulatory complexes. Functional analysis revealed that Smad3 and Smad4 were the predominant mediators of TGF-beta-induced apoptosis in Hep3B cells. We provide evidence that up-regulation of Bcl-2-interacting mediator of cell death (Bim), under the transcriptional control of Smad3-Smad4 signaling, is crucial to TGF-beta-induced apoptosis in Hep3B cells.
32. BCL2L11 down-regulates the activity of BCL2 by binding.
  Evidence (PMID 15694340; Homo sapiens, HEK-293 cell): Apoptosis is initiated when Bcl-2 and its prosurvival relatives are engaged by proapoptotic BH3-only proteins via interaction of its BH3 domain with a groove on the Bcl-2-like proteins. These interactions have been considered promiscuous, but our analysis of the affinity of eight BH3 peptides for five Bcl-2-like proteins has revealed that the interactions vary over 10,000-fold in affinity, and accordingly, only certain protein pairs associate inside cells. Bim and Puma potently engaged all the prosurvival proteins comparably. Bad, however, bound tightly to Bcl-2, Bcl-xL, and Bcl-w but only weakly to A1 and not to Mcl-1.
  Evidence (PMID 18498746; Homo sapiens, HEK-293 cell): We show that mutation of the phosphorylation site Thr-112 causes decreased binding of Bim to the antiapoptotic protein Bcl2 and can increase cell survival.
33. BCL2L11 down-regulates BCL2 by binding.
  Evidence (PMID 15694340; Homo sapiens): Bim can induce apoptosis by interacting with anti-apoptotic members of the bcl2 family, including bcl2, bcl-xl and mcl-1.. Bim binds prosurvival proteins comparably. The members that promote cell survival, including mammalian bcl-2, bcl-xl,bcl-w, mcl-1, and a1
34. FOXO3 (Forkhead box protein O3) up-regulates Apoptosis (phenotype) (indirect).
  Evidence (PMID 14976264; Homo sapiens, HEK-293 cell): Sirt1 inhibited foxo3's ability to induce cell death.
35. FOXO3 increases the expression of BCL2L11 by transcriptional regulation (indirect).
  Evidence (PMID 12913110; Homo sapiens): In addition, we find that FKHRL1 (FOXO3a) directly activates the bim promoter via two conserved FOXO binding sites and that mutation of these sites abolishes bim promoter activation after NGF withdrawal.
36. FOXO3 up-regulates the quantity of FOXO3 by transcriptional regulation.
  Evidence (PMID 22848740): We show that FOXO3 binds and activates its own promoter via a positive autoregulatory feedback loop
37. FOXO3 represses the expression of BCL2L11 by transcriptional regulation (indirect).
  Evidence (PMID 14981546; Mus musculus): Induction of Foxo3a phosphorylation by FLT3-ITD receptors in Ba/F3 cells correlates with the suppression of Foxo-target genes p27Kip1 and the proapoptotic Bcl-2 family member Bim
38. CASP9 (Caspase-9) up-regulates the activity of CASP3 by cleavage.
  Evidence (PMID 9390557; Homo sapiens, HeLa cell): Activated caspase-9 in turn cleaves and activates caspase-3. Mutation of the active site of caspase-9 attenuated the activation of caspase-3 and cellular apoptotic response in vivo, indicating that caspase-9 is the most upstream member of the apoptotic protease cascade.
  Evidence (PMID 15657060; Homo sapiens): Following autoprocessing in the apoptosome, caspase-9 cleaves and activates caspase-3.
39. RPS6KA1 (Ribosomal protein S6 kinase alpha-1) down-regulates the activity of BAD by phosphorylation at Ser153 (SWTRVFQsWWDRNLG), Ser118 (GRELRRMsDEFVDSF), Ser75 (EIRSRHSsYPAGTED).
  Evidence (PMID 10837486; Homo sapiens, HEK-293 cell): We report here that the phosphorylation of BAD at Ser-155 within the BH3 domain is a second phosphorylation-dependent mechanism that inhibits the death-promoting activity of BAD. Protein kinase A, RSK1, and survival factor signaling stimulate phosphorylation of BAD at Ser-155, blocking the binding of BAD to Bcl-XL. RSK1 phosphorylates BAD at both Ser-112 and Ser-155 and rescues BAD-mediated cell death in a manner dependent upon phosphorylation at both sites.
  Evidence (PMID 10837486; Homo sapiens, HEK-293 cell): Rsk1, and survival factor signaling stimulate phosphorylation of bad at ser-155, blocking the binding of bad to bcl-xl.
  Evidence (PMID 10558990; Homo sapiens, HEK-293 cell): The rsks catalyze the phosphorylation of the pro-apoptotic protein bad at serine 112 to promote cell survival.
  Evidence (PMID 18246127; Homo sapiens, melanoma cell): To understand the mechanisms underlying B-RAF effects on cell survival we initially analysed the Bcl-2 family protein, Bad, that is phosphorylated by RSK1 at the inhibitory serine-75 residue in a MEK-dependent manner in melanoma cells
40. RPS6KA1 up-regulates the activity of RPS6KA1 by phosphorylation at Ser221 (DHEKKAYsFCGTVEY).
  Evidence (PMID 20048145; Homo sapiens, HEK-293 cell): Herein, we demonstrate that the n-terminal kinase domain (ntk) of rsk1 is necessary for interactions with pkarialpha. Substitution of the activation loop phosphorylation site (ser-221) in the ntk with the negatively charged asp residue abrogated the association between rsk1 and pkarialpha.
41. RPS6KA1 up-regulates the activity of NFKBIA by phosphorylation at Ser32 (LLDDRHDsGLDSMKD).
  Evidence (PMID 10398585; Homo sapiens): Mitogen activated ribosomal S6 kinase (p90 rsk1) phosphorylates IkappaBalpha at S32, binds IkappaBalpha in vivo, and overexpression of dominant negative p90 rsk1 inhibits degradation of IkappaBalpha in response to TPA.
42. RPS6KA1 up-regulates the activity of CREB1 by phosphorylation at Ser119 (EILSRRPsYRKILND).
  Evidence (PMID 10558990; Homo sapiens): The rsks phosphorylate the trascription factor creb at serine 133 to promote cell survival.
43. CREB1 (Cyclic AMP-responsive element-binding protein 1) increases the expression of BCL2 by transcriptional regulation (indirect).
  Evidence (PMID 8816467; Homo sapiens, B-lymphocyte, RAMOS cell): Induction of bcl-2 expression by phosphorylated CREB proteins during B-cell activation and rescue from apoptosis
  Evidence (PMID 10753867; Rattus norvegicus, PC-12 cell): Creb activity by akt signaling leads to increased bcl-2 promoter activity and cell survival.
44. CREB1 up-regulates Survival (phenotype) (indirect).
  Evidence (PMID 20660310; Homo sapiens): beta-catenin/CBP-driven transcription is critical for maintenance of an undifferentiated/proliferative state
45. NFKBIA (NF-kappa-B inhibitor alpha) down-regulates the activity of NfKb-p65/p50 (complex) by binding.
  Evidence (PMID 9914500; Homo sapiens): In nonstimulated cells, nf-kappab is present in the cytosol where it is complexed to its inhibitor ikappab however, we found that only one of the activities, namely the ikk1/2 complex, exists as a pre-assembled kinase-substrate complex in which the ikks are directly or indirectly associated with several nf-kappab-related and ikappab-related proteins: rela, relb, crel, p100, p105, ikappa balpha, ikappa bbeta and ikappa bepsilon.
  Evidence (PMID 1340770; Homo sapiens): Nf-kappa b is an inducible transcription factor comprised of a 50-kd (p50) and a 65-kd (p65) subunit. Induction of nf-kappa b activity, which is a critical event in many signal transduction pathways, involves release from a cytoplasmic inhibitory protein, i kappa b, followed by translocation of the active transcription factor complex into the nucleus. we demonstrate by in vitro and in vivo methods that the recently cloned i kappa b/mad-3 interacts with both the p50 and p65 subunits of nf-kappa b
46. CASP3 (Caspase-3) up-regulates the activity of BAD by cleavage.
  Evidence (PMID 15231831; Homo sapiens, neuron): Casp3 cleaves bad at asp-61. In addition, caspases convert bad(l) into a pro-death fragment that resembles the short splice variant.
47. CASP3 up-regulates Apoptosis (phenotype) (indirect).
  Evidence (PMID 14585074; Homo sapiens): Caspase-3 is responsible for apoptosis execution
48. CASP3 up-regulates the activity of CASP9 by cleavage at Asp330 (LRTFDQLdAISSLPT).
  Evidence (PMID 15657060; Homo sapiens, U-937 cell): In turn, casp3 directs feedback cleavage of casp9 at asp-330 to generate p37 and p10 subunits.
  Evidence (PMID 14585074; Homo sapiens): Active caspase-3 itself is able to process its upstream , caspase-8 and caspase-9, establishing a self-amplifying loop of caspase activation
49. CASP3 stabilizes NFKBIA by cleavage.
  Evidence (PMID 9367996; in vitro): The cell-death protease cpp32 (caspase-3) in vitro specifically cleaved chicken and human ikappab-alpha at a conserved asp-ser sequence.Therefore, cleavage of I_B-_ by a CPP32-like protease could create what is sometimes called a super-repressor form of I_B-_ (20). That is, cleavage by CPP32 would block the ability of I_B-_ to undergo signal-induced degradation by removing the sites of signal-induced ubiquitination and by likely disrupting the ability of I_B-_ to become phosphorylated at critical Ser residues.
50. CASP3 down-regulates the activity of AKT (protein family) by cleavage.
  Evidence (PMID 10579725; in vitro): P53 can inhibit the survival function of integrins by inducing the caspase-dependent cleavage and inactivation of the serine/threonine kinase akt/pkb;the involvement of caspase 3 in akt/pkb regulation was indicated by the ability of z-devd-fmk, a caspase 3 inhibitor, to block the alpha6beta4-associated reduction in akt/pkb levels in vivo, and by the ability of recombinant caspase 3 to promote the cleavage of akt/pkb in vitro
51. NfKb-p65/p50 (complex: NFKB1, RELA) up-regulates Survival (phenotype) (indirect).
  Evidence (PMID 14585074; Homo sapiens): Activation of the nf-kb pathway regulates a variety of ant-apoptotic factors
52. NfKb-p65/p50 (complex) down-regulates Apoptosis (phenotype) (indirect).
  Evidence (PMID 22021368; Homo sapiens): Once genetic mutation of AML1 occurs in hematopoietic cells, aberrant activation of NF-κB signaling exerts antiapoptotic and proliferation-promoting effects via activation of BCL-XL or JUNB.
53. NfKb-p65/p50 (complex) increases the expression of TNF by transcriptional regulation (indirect).
  Evidence (PMID 20219869; Homo sapiens, skeletal muscle): Once in the nucleus, NF-kB can induce the transcription of iNOS, TNF-alpha, and IL-1, which may then promote further NF-kB activation, as well as elevate the expression of other inflammatory mediators such as CCL2 and IL-6.
54. AKT (protein family: AKT1, AKT2, AKT3) down-regulates the activity of BAD by phosphorylation at Ser99 (PFRGRSRsAPPNLWA), Ser75 (EIRSRHSsYPAGTED), Ser118 (GRELRRMsDEFVDSF).
  Evidence (PMID 9346240; Homo sapiens, neuron): Experiments in this study reveal that akt phosphorylates bad both in vitro and in vivo and that akt-mediated phosphorylation of bad effectively blocks bad induced cell death.[...] In addition, these findings implicate a particular phosphorylation site on bad, serine 136, in the suppression of bad-mediated death by akt.[...]The Phosphorylation of bad may lead to the prevention of cell death via a mechanism that involves the selective association of the phosphorylated forms of bad with 14-3-3 protein isoforms. Akt phosphorylates bad in vitro and in vivo we show that growth factor activation of the pi3'k/akt signaling pathway culminates in the phosphorylation of the bcl-2 family member bad, thereby suppressing apoptosis and promoting cell survival. Akt phosphorylates bad in vitro and in vivo erbb-mediated phosphorylation of bad by akt promotes survival by blocking the interaction of this pro-apoptotic molecule with bcl-2 and bcl-x proteins
  Evidence (PMID 9381178; Homo sapiens, HEK-293 cell): Active Akt induced a significant increase in BAD phosphorylation. mutant BAD with alanine substitutions at Ser112 and Ser136 was not phosphorylated by active Akt . phosphorylation of BAD by Akt will preclude its binding to membrane-anchored Bcl-xL, leading to increased cell survival.

Genes: AKT1, AKT2, AKT3, BAD, BCL2, BCL2L11, BRAF, CASP3, CASP7, CASP9, CHUK, CREB1, FOXO1, FOXO3, GRB2, IKBKB, IKBKG, MAP2K1, MAP2K2, MAP3K7, MAPK1, MAPK3, NFKB1, NFKBIA, NRAS, RELA, RPS6KA1, SOS1, TNF, TNFRSF1A, TRADD, TRAF2, XIAP